CHUK (component of inhibitor of nuclear factor kappa B kinase complex)
Homo sapiens, CollecTRI2

Regulator class: candidate transcription cofactor
Content: signed links from curated resources and from text mining of abstracts (ExTRI2); counts in brackets are statements of an increase or a decrease

Activated targets (112):
- ELAVL1 (ELAV like RNA binding protein 1): ExTRI2; PMID 29555726
- IL17A (interleukin 17A): ExTRI2 (3 up, 0 down); PMID 37452099, 21402739
- IL23A (interleukin 23 subunit alpha): ExTRI2; PMID 32209656
- CXCL8 (C-X-C motif chemokine ligand 8): ExTRI2 (10 up, 1 down); PMID 27744496, 23894194, 15494311, 21571356, 10706733, 12169272, 27038884, 15489227 and 2 more
- AKT1 (AKT serine/threonine kinase 1): ExTRI2 (3 up, 2 down); PMID 27027448, 18713867, 23123054, 23035900, 26848161
- IL12B (interleukin 12B): ExTRI2; PMID 22156202
- IFNG (interferon gamma): ExTRI2; PMID 25517939
- JUN (Jun proto-oncogene, AP-1 transcription factor subunit): ExTRI2 (2 up, 2 down); PMID 35563758, 23455325, 21566664
- ALDH3A1 (aldehyde dehydrogenase 3 family member A1): ExTRI2; PMID 24519526
- COL10A1 (collagen type X alpha 1 chain): ExTRI2; PMID 24023802
- ACTA1 (actin alpha 1, skeletal muscle): ExTRI2; PMID 36053796
- MMP13 (matrix metallopeptidase 13): ExTRI2; PMID 24023802
- IL4 (interleukin 4): ExTRI2; PMID 10725744
- IL1B (interleukin 1 beta): ExTRI2 (2 up, 1 down); PMID 35513753, 35254168, 36552668, 27216153
- JUNB (JunB proto-oncogene, AP-1 transcription factor subunit): ExTRI2; PMID 23455325, 12221085
- CD40 (CD40 molecule): ExTRI2; PMID 15485831
- BCL2L1 (BCL2 like 1): ExTRI2; PMID 12365017
- PPP2CB (protein phosphatase 2 catalytic subunit beta): ExTRI2; PMID 26761431
- CCND1 (cyclin D1): ExTRI2 (14 up, 7 down); PMID 16103118, 12589056, 16260626, 20080131, 11747812, 15808510, 18792914, 22393466 and 6 more
- TBK1 (TANK binding kinase 1): ExTRI2; PMID 21269273
- RUNX2 (RUNX family transcription factor 2): ExTRI2; PMID 24023802
- CCL19 (C-C motif chemokine ligand 19): ExTRI2 (2 up, 0 down); PMID 12387745, 15528353
- DRAM1 (DNA damage regulated autophagy modulator 1): ExTRI2; PMID 32265434
- KRT12 (keratin 12): ExTRI2; PMID 11053261
- MAPK14 (mitogen-activated protein kinase 14): ExTRI2; PMID 30867890
- MYLK (myosin light chain kinase): ExTRI2 (2 up, 0 down); PMID 26948423
- HOTAIR (HOX transcript antisense RNA): ExTRI2; PMID 27367027
- LINC00473 (long independently transcribed non-coding RNA 473): ExTRI2; PMID 29159834
- SMAD3 (SMAD family member 3): ExTRI2; PMID 34060226
- RELA (RELA proto-oncogene, NF-kB subunit): ExTRI2; PMID 30207835
- SOD2 (superoxide dismutase 2): ExTRI2; PMID 30053873
- ATG16L1 (autophagy related 16 like 1): ExTRI2; PMID 28082356
- AR (androgen receptor): ExTRI2; PMID 22496618
- AKT1S1 (AKT1 substrate 1): ExTRI2; PMID 27027448
- MMP9 (matrix metallopeptidase 9): ExTRI2 (7 up, 1 down); PMID 15485831, 27727280, 15800029, 27121058, 19074147, 26497035
- IL10 (interleukin 10): ExTRI2 (2 up, 0 down); PMID 18760861
- SPP1 (secreted phosphoprotein 1): ExTRI2; PMID 27216153, 20207476
- AGER (advanced glycosylation end-product specific receptor): ExTRI2; PMID 24747690
- IKBKG (inhibitor of nuclear factor kappa B kinase regulatory subunit gamma): ExTRI2; PMID 19278579
- NCOR2 (nuclear receptor corepressor 2): ExTRI2 (3 up, 0 down); PMID 16382138, 15494311
- SNAI1 (snail family transcriptional repressor 1): ExTRI2 (3 up, 0 down); PMID 21081648, 27732959, 30561520
- FAS (Fas cell surface death receptor): ExTRI2; PMID 12221085, 23604035
- TNF (tumor necrosis factor): ExTRI2 (4 up, 3 down); PMID 37675983, 20304950, 14691250, 10206979, 23455325, 23936185, 16916598, 12847684 and 1 more
- NFKBIA (NFKB inhibitor alpha): ExTRI2 (2 up, 0 down); PMID 14963024, 17537731, 35461299, 9804849
- CAT (catalase): ExTRI2; PMID 11182527
- F2RL3 (F2R like thrombin or trypsin receptor 3): ExTRI2; PMID 17339845
- IKBKB (inhibitor of nuclear factor kappa B kinase subunit beta): ExTRI2 (4 up, 0 down); PMID 10648602, 14673102, 33554840, 10779355, 12023051
- AURKA (aurora kinase A): ExTRI2; PMID 19270264
- FN1 (fibronectin 1): ExTRI2; PMID 36053796
- CYP1A1 (cytochrome P450 family 1 subfamily A member 1): ExTRI2; PMID 24519526
- IRF7 (interferon regulatory factor 7): ExTRI2 (2 up, 0 down); PMID 29222334, 18068231
- CCL5 (C-C motif chemokine ligand 5): ExTRI2; PMID 15609310, 12221085
- PPARG (peroxisome proliferator activated receptor gamma): ExTRI2 (2 up, 0 down); PMID 12107827, 14557285
- MAP3K8 (mitogen-activated protein kinase kinase kinase 8): ExTRI2; PMID 26215868
- TNFSF13B (TNF superfamily member 13b): ExTRI2; PMID 12387745
- NOS2 (nitric oxide synthase 2): ExTRI2 (5 up, 1 down); PMID 17031850, 27865009, 9710205, 21585385, 15997236, 11275558
- IL11 (interleukin 11): ExTRI2; PMID 12221085, 27216153
- ICAM1 (intercellular adhesion molecule 1): ExTRI2 (5 up, 2 down); PMID 27744496, 17537731, 17237434, 16872805, 11483407, 11093788
- IL22 (interleukin 22): ExTRI2 (2 up, 0 down); PMID 22170067
- ZEB1 (zinc finger E-box binding homeobox 1): ExTRI2; PMID 30561520
- MAP3K14 (mitogen-activated protein kinase kinase kinase 14): ExTRI2; PMID 20501937, 24942881
- BIRC3 (baculoviral IAP repeat containing 3): ExTRI2; PMID 30564555, 15494311
- PDPN (podoplanin): ExTRI2; PMID 27732959
- VEGFA (vascular endothelial growth factor A): ExTRI2 (6 up, 0 down); PMID 22169952, 24023802, 15314185, 27121058, 36233006
- LIF (LIF interleukin 6 family cytokine): ExTRI2; PMID 37737566
- PLA2G4A (phospholipase A2 group IVA): ExTRI2; PMID 20069553
- CCL20 (C-C motif chemokine ligand 20): ExTRI2 (3 up, 0 down); PMID 24816292, 16409294, 27590109
- VCAM1 (vascular cell adhesion molecule 1): ExTRI2 (4 up, 0 down); PMID 17669626, 16872805, 25390157, 34533979
- NFKB2 (nuclear factor kappa B subunit 2): ExTRI2 (5 up, 0 down); PMID 16260626, 16613850, 21131783, 20711193, 17292587
- FOSL1 (FOS like 1, AP-1 transcription factor subunit): ExTRI2; PMID 23455325
- CXCL13 (C-X-C motif chemokine ligand 13): ExTRI2 (2 up, 0 down); PMID 12387745, 15528353
- TP53 (tumor protein p53): ExTRI2 (6 up, 1 down); PMID 17897950, 17644309, 15611068, 27063514, 32265434
- TNFRSF13C (TNF receptor superfamily member 13C): ExTRI2; PMID 18713867
- GRIN2A (glutamate ionotropic receptor NMDA type subunit 2A): ExTRI2; PMID 19088076
- DLG4 (discs large MAGUK scaffold protein 4): ExTRI2; PMID 22848609
- IDO1 (indoleamine 2,3-dioxygenase 1): ExTRI2 (2 up, 0 down); PMID 31307771, 17767193
- EGFR (epidermal growth factor receptor): ExTRI2 (2 up, 1 down); PMID 23455325, 21566664, 27121058
- IFI16 (interferon gamma inducible protein 16): ExTRI2; PMID 27063514
- CTNNB1 (catenin beta 1): ExTRI2 (3 up, 1 down); PMID 19270264, 36053796, 16616828, 15592509
- CD44 (CD44 molecule (IN blood group)): ExTRI2; PMID 21411116
- IFNB1 (interferon beta 1): ExTRI2 (2 up, 0 down); PMID 27992555, 20200270
- CXCL9 (C-X-C motif chemokine ligand 9): ExTRI2 (2 up, 0 down); PMID 14691250
- CD274 (CD274 molecule): ExTRI2; PMID 33354776
- F2RL1 (F2R like trypsin receptor 1): ExTRI2; PMID 17339845
- IL17C (interleukin 17C): ExTRI2; PMID 31911619
- RAD51AP1 (RAD51 associated protein 1): ExTRI2; PMID 37962862
- TSLP (thymic stromal lymphopoietin): ExTRI2 (2 up, 0 down); PMID 30291224
- NQO1 (NAD(P)H quinone dehydrogenase 1): ExTRI2; PMID 24519526
- ATF3 (activating transcription factor 3): ExTRI2; PMID 27043582
- MTOR (mechanistic target of rapamycin kinase): ExTRI2 (5 up, 0 down); PMID 17616684, 18490760, 30867890
- LGR5 (leucine rich repeat containing G protein-coupled receptor 5): ExTRI2 (2 up, 0 down); PMID 27049829
- TSC2 (TSC complex subunit 2): ExTRI2; PMID 27027448
- IL6 (interleukin 6): ExTRI2 (7 up, 2 down); PMID 23178494, 37675983, 20304950, 23826126, 18239189, 17042956, 12221085, 18515365 and 1 more
- CXCR4 (C-X-C motif chemokine receptor 4): ExTRI2 (4 up, 0 down); PMID 29568908, 14691250
- GRIN2B (glutamate ionotropic receptor NMDA type subunit 2B): ExTRI2; PMID 19088076
- CHEK1 (checkpoint kinase 1): ExTRI2 (2 up, 0 down); PMID 32265434, 34649141
- IFNA1 (interferon alpha 1): ExTRI2 (5 up, 0 down); PMID 16612387, 18068231, 20231379
- PRMT1 (protein arginine methyltransferase 1): ExTRI2; PMID 14557285
- BMP4 (bone morphogenetic protein 4): ExTRI2; PMID 19325147
- FOS (Fos proto-oncogene, AP-1 transcription factor subunit): ExTRI2 (6 up, 0 down); PMID 15155743, 24386331, 35563758, 16517600, 12221085, 22169952, 15314185
- PTGS2 (prostaglandin-endoperoxide synthase 2): ExTRI2 (11 up, 0 down); PMID 11032857, 11179444, 15713664, 11723253, 16982623, 24747121, 25390157, 15723090
- CXCL1 (C-X-C motif chemokine ligand 1): ExTRI2 (2 up, 1 down); PMID 31911619, 10096573, 29445180
- PERP (p53 apoptosis effector related to PMP22): ExTRI2; PMID 34649141
- MUC5AC (mucin 5AC, oligomeric mucus/gel-forming): ExTRI2; PMID 17237423
- MAPK1 (mitogen-activated protein kinase 1): ExTRI2 (2 up, 2 down); PMID 18713867, 30867890, 21566664
- SNAI2 (snail family transcriptional repressor 2): ExTRI2 (2 up, 0 down); PMID 21081648, 30561520
- LCN2 (lipocalin 2): ExTRI2; PMID 31911619
- BCL2 (BCL2 apoptosis regulator): ExTRI2; PMID 37069240
- MIR27B (microRNA 27b): ExTRI2; PMID 24999035
- IKBKE (inhibitor of nuclear factor kappa B kinase subunit epsilon): ExTRI2; PMID 21269273
- BDNF (brain derived neurotrophic factor): ExTRI2 (2 up, 0 down); PMID 22848609
- CXCL12 (C-X-C motif chemokine ligand 12): ExTRI2 (2 up, 0 down); PMID 24747690, 12387745, 18292573

Repressed targets (36):
- ANKRD1 (ankyrin repeat domain 1): ExTRI2; PMID 22085644
- BAX (BCL2 associated X, apoptosis regulator): ExTRI2 (1 up, 1 down); PMID 37069240, 32271641
- CASP3 (caspase 3): ExTRI2 (1 up, 1 down); PMID 37069240, 32271641
- CBX5 (chromobox 5): ExTRI2; PMID 27367027
- CCL2 (C-C motif chemokine ligand 2): ExTRI2 (1 up, 1 down); PMID 20304950, 34737366
- CD99 (CD99 molecule (Xg blood group)): ExTRI2; PMID 22083306
- CDH1 (cadherin 1): ExTRI2; PMID 21081648
- CDKN1B (cyclin dependent kinase inhibitor 1B): ExTRI2; PMID 21526108, 16902410
- CXCL3 (C-X-C motif chemokine ligand 3): ExTRI2; PMID 14691250, 18239189
- EGF (epidermal growth factor): ExTRI2; PMID 28122935
- FFAR4 (free fatty acid receptor 4): ExTRI2; PMID 28039475
- FGF8 (fibroblast growth factor 8): ExTRI2; PMID 15071597
- FLG (filaggrin): ExTRI2; PMID 15979384
- FOXA2 (forkhead box A2): ExTRI2; PMID 22196886
- FOXO1 (forkhead box O1): ExTRI2 (0 up, 2 down); PMID 23123054, 23035900
- HIF1A (hypoxia inducible factor 1 subunit alpha): ExTRI2; PMID 31792060
- IRF5 (interferon regulatory factor 5): ExTRI2 (0 up, 3 down); PMID 19786094
- IVL (involucrin): ExTRI2 (0 up, 2 down); PMID 15979384
- KRT5 (keratin 5): ExTRI2; PMID 23597566
- MDM2 (MDM2 proto-oncogene): ExTRI2 (1 up, 1 down); PMID 23032264
- MET (MET proto-oncogene, receptor tyrosine kinase): ExTRI2; PMID 35188360
- MIR23B (microRNA 23b): ExTRI2; PMID 28035060
- MMP2 (matrix metallopeptidase 2): ExTRI2 (1 up, 1 down); PMID 31733453
- MXD1 (MAX dimerization protein 1): ExTRI2 (1 up, 1 down); PMID 18268325, 21566664
- MYC (MYC proto-oncogene, bHLH transcription factor): ExTRI2 (1 up, 1 down); PMID 15808510, 18957551
- NOTCH1 (notch receptor 1): ExTRI2; PMID 22196886, 14960276
- NUMB (NUMB endocytic adaptor protein): ExTRI2; PMID 22196886
- OVOL1 (ovo like transcriptional repressor 1): ExTRI2; PMID 18268325
- RELB (RELB proto-oncogene, NF-kB subunit): ExTRI2 (1 up, 1 down); PMID 16260626, 18688039
- SERPINB5 (serpin family B member 5): ExTRI2 (1 up, 13 down); PMID 27409165, 27931795, 30737971, 17377533, 23656816, 26094020, 27121058, 21755017 and 2 more
- SFN (stratifin): ExTRI2 (3 up, 4 down); PMID 17643371, 24219383
- SKP2 (S-phase kinase associated protein 2): ExTRI2; PMID 21526108, 16902410
- SMAD2 (SMAD family member 2): ExTRI2; PMID 18268325
- STAT3 (signal transducer and activator of transcription 3): ExTRI2 (0 up, 2 down); PMID 21566664
- TP63 (tumor protein p63): ExTRI2 (0 up, 2 down); PMID 21435444, 23597566, 17093266
- TRIM29 (tripartite motif containing 29): ExTRI2; PMID 23597566

Targets with no sign in the literature, given a positive sign by the database's default rules (34):
- AMBRA1 (autophagy and beclin 1 regulator 1): ExTRI2; PMID 30217973
- B2M (beta-2-microglobulin): ExTRI2; PMID 12221085
- BCL2A1 (BCL2 related protein A1): ExTRI2; PMID 16498412
- BMI1 (BMI1 proto-oncogene, polycomb ring finger): ExTRI2; PMID 23796898
- CCAR2 (cell cycle and apoptosis regulator 2): ExTRI2; PMID 26378077
- CDC25A (cell division cycle 25A): ExTRI2; PMID 16407216
- CSF2 (colony stimulating factor 2): ExTRI2; PMID 12221085
- DCTN6 (dynactin subunit 6): ExTRI2; PMID 16902410
- E2F1 (E2F transcription factor 1): ExTRI2; PMID 16407216
- F2 (coagulation factor II, thrombin): ExTRI2; PMID 27931795
- FANCD2 (FA complementation group D2): ExTRI2; PMID 19934314
- HES1 (hes family bHLH transcription factor 1): ExTRI2; PMID 15536134
- HTT (huntingtin): ExTRI2; PMID 19488402
- IL1A (interleukin 1 alpha): ExTRI2; PMID 12221085
- IRF3 (interferon regulatory factor 3): ExTRI2; PMID 23422957
- ITGA6 (integrin subunit alpha 6): ExTRI2; PMID 27121058
- MECP2 (methyl-CpG binding protein 2): ExTRI2; PMID 22848609
- MMP10 (matrix metallopeptidase 10): ExTRI2; PMID 24023802
- NLRP5 (NLR family pyrin domain containing 5): ExTRI2; PMID 16984773
- NOTCH2 (notch receptor 2): ExTRI2; PMID 14960276
- PAX5 (paired box 5): ExTRI2; PMID 22544702
- PCNA (proliferating cell nuclear antigen): ExTRI2; PMID 16407216
- POU5F1 (POU class 5 homeobox 1): ExTRI2; PMID 16984773
- PPARGC1B (PPARG coactivator 1 beta): ExTRI2; PMID 22351927
- PTX3 (pentraxin 3): ExTRI2; PMID 12221085
- PYCARD (PYD and CARD domain containing): ExTRI2; PMID 25266676
- REST (RE1 silencing transcription factor): ExTRI2; PMID 22848609
- SELE (selectin E): ExTRI2; PMID 15671023
- SHH (sonic hedgehog signaling molecule): ExTRI2; PMID 14960276
- STAT1 (signal transducer and activator of transcription 1): ExTRI2; PMID 27992555
- TIMP3 (TIMP metallopeptidase inhibitor 3): ExTRI2; PMID 24023802
- TK1 (thymidine kinase 1): ExTRI2; PMID 16407216
- TRAF4 (TNF receptor associated factor 4): ExTRI2; PMID 22547678
- WNT7B (Wnt family member 7B): ExTRI2; PMID 14960276
